Reaction: D-galactose:oxygen 6-oxidoreductase
KEGG reaction R01099

Equation:
D-Galactose + Oxygen <=> D-galacto-Hexodialdose + Hydrogen peroxide

Compounds:
* Oxygen (C00007, O2)
* Hydrogen peroxide (C00027, H2O2)
* D-Galactose (C00124, C6H12O6)
* D-galacto-Hexodialdose (C03269, C6H10O6)

Substrate-product pairs:
* D-Galactose / D-galacto-Hexodialdose (RC00450)
* Oxygen / Hydrogen peroxide (RC02755)

Enzymes:
* galactose oxidase (EC 1.1.3.9)

Cross-references:
* RHEA: 24163
